Polarized Macrophages in Periodontitis: Characteristics, Function, and Molecular Signaling
Polarized Macrophages in Periodontitis: Characteristics, Function, and Molecular Signaling. Xiaoyu Sun, et al. Front Immunol. 2021;12:763334. PMC8688840, F3

Signaling pathways of polarization and functional expression of periodontal macrophages. In this review, four types of signaling pathways in periodontal macrophages were selected, including MAPK, NF-κB, JAK/STAT, and AKT. When the receptor on the cell membrane is stimulated, the corresponding signaling pathway plays a role, and finally transduces the signal to DNA, transcription and translation of the corresponding effector molecules. A diagram of some links of the signaling pathway mentioned in this paper is shown in the figure.
